Exchange and demand reactions in Dehalococcoides
Subsystem of Islam2010_Dehalococcoides_Metabolism (BioModels MODEL1011080003), a genome-scale metabolic model of Dehalococcoides. It holds 35 reactions.

Boundary reactions, extra_organism, both ways: Acetate; Antimonite; Arsenate; arsenite; Cob I alamin; Citrate; Chloride; CO2; Co2; Cu2; 1 4 Dichlorobenzene para Dichlorobenzene; Ethylene; Fe2; L Glutamine; Glycine betaine; H2; H2O; H; Hexachlorobenzene; L Isoleucine; K; L Leucine; Mg; Mn2; Molybdate; N2; Ammonium; Ni2; Tetrchloroethene; Phosphate; L Proline; Sulfate; Thiosulfate; L Valine; Zinc.